Reactions and enzymes of one metabolic pathway
- cysteine synthase (EC 2.5.1.47) [Saccharomyces cerevisiae S288C MET17, MCY1, HSU1; Escherichia coli K-12 cysK, cysM; Arabidopsis thaliana DES1, CYSC1, CYSD1, CYSD2, OASA1, OASC, OASB; Bacillus subtilis subsp. subtilis str. 168 cysK, ytkP]; O-phosphoserine sulfhydrylase (EC 2.5.1.65): O-phospho-L-serine + hydrogen sulfide = L-cysteine + phosphate
   note: natural substrates
   ids: KEGG R07274; MetaCyc 2.5.1.65-RXN; SABIO-RK 7293; BRENDA BR48518
- L-serine kinase (ADP) (EC 2.7.1.226): ADP + L-serine = AMP + O-phospho-L-serine
   note: natural substrates
   ids: MetaCyc RXN-19824; BRENDA BR52694
Gene names in square brackets are Swiss-Prot proteins with that EC number.

Pathway: L-cysteine biosynthesis VIII (Thermococcus kodakarensis) (MetaCyc pathway; reactions matched in BKMS-react)